Relations of Homo sapiens INSM1 in Comparative Toxicogenomics Database, through Pathway Commons
This database curates links between chemicals and genes. Its gene-to-gene pairs are inferred by rule, often only because both genes are linked to the same chemical, so the cited papers may not show a direct effect.

INSM1 has its expression controlled by NOG [PMID 27188386].
INSM1 is affected by Arsenic Trioxide [PMID 15761015]; Resveratrol [PMID 12569576, 23557933]; S-(1,2-dichlorovinyl)-L-cysteine [PMID 35811015]; Zinc deficiency [PMID 18356318]; antimycin A [PMID 33512557]; arsenite(3-) [PMID 23974009]; atrazine [PMID 22378314]; benzo[a]pyrene [PMID 27901495]; bis(2-ethylhexyl) phthalate [PMID 31163220]; dorsomorphin [PMID 27188386]; ethyl methanesulfonate [PMID 23649840]; formaldehyde [PMID 23649840]; ibuprofen [PMID 17070997]; lead(0) [PMID 28903495, 31636367]; lipopolysaccharide [PMID 35811015]; methyl methanesulfonate [PMID 23649840]; methylmercury chloride [PMID 26272509, 28001369]; nickel sulfate [PMID 16780908]; paracetamol [PMID 17942131, 22230336]; paraquat [PMID 35182771]; phenylmercury acetate [PMID 26272509, 27188386]; pyrimidifen [PMID 33512557]; rofecoxib [PMID 17070997]; rotenone [PMID 33512557]; trichostatin A [PMID 24935251].
INSM1 is affected by tunicamycin [PMID 29453283]; valproic acid [PMID 23179753, 25192806, 25979313, 26272509, 27188386].